Causal activity model. Organism: Homo sapiens.

1. proton channel activity, enabled by STING1 [direct assay: PMID 39423796]
   hydron (located in Golgi lumen) => hydron (located in cytosol) [PMID 37535724]
   occurs in: Golgi membrane [PMID 37535724]
   part of: negative regulation of TORC1 signaling (part of positive regulation of lysosome organization) [PMID 39423796]
   indirectly positively regulates (+) step 2 (GABARAP protein sequestering activity) [direct assay: PMID 39423796]

2. protein sequestering activity, enabled by GABARAP [direct assay: PMID 34597140, PMID 39423796]
   input: FLCN [PMID 34597140, PMID 39423796]
   part of: negative regulation of TORC1 signaling (part of positive regulation of lysosome organization) [PMID 34597140, PMID 39423796]
   directly negatively regulates (-) step 3 (FLCN GTPase activator activity) [direct assay: PMID 34597140, PMID 39423796]

3. GTPase activator activity, enabled by FLCN [direct assay: PMID 32612235]
   input: RRAGC [PMID 32612235]
   occurs in: lysosomal membrane [PMID 24081491]
   part of: positive regulation of TORC1 signaling [PMID 32612235]
   directly positively regulates (+) step 4 (RRAGC GDP binding) [direct assay: PMID 32612235]

4. GDP binding, enabled by RRAGC [direct assay: PMID 31601708, PMID 31601764]
   occurs in: lysosomal membrane [PMID 31601708]
   part of: positive regulation of TORC1 signaling (part of cellular response to nutrient levels) [PMID 31601708]
   directly positively regulates (+) step 7 (RRAGC enzyme-substrate adaptor activity) [direct assay: PMID 31601708, PMID 31601764]; step 5 (RRAGC enzyme-substrate adaptor activity) [direct assay: PMID 31601708, PMID 31601764]

5. enzyme-substrate adaptor activity, enabled by RRAGC [direct assay: PMID 36608670]
   input: TFE3 [PMID 36608670]; MTOR [PMID 36608670]
   occurs in: lysosomal membrane [PMID 36608670]
   part of: positive regulation of TORC1 signaling [PMID 36608670]
   directly positively regulates (+) step 6 (MTOR protein serine/threonine kinase activity) [direct assay: PMID 36608670]

6. protein serine/threonine kinase activity, enabled by MTOR [direct assay: PMID 36608670]
   input: TFE3 [PMID 36608670]
   occurs in: lysosomal membrane [PMID 30956113]
   part of: positive regulation of ubiquitin-dependent protein catabolic process (part of TORC1 signaling) [PMID 36608670]
   provides input for step 12 (BTRC ubiquitin-like ligase-substrate adaptor activity) [direct assay: PMID 36608670]

7. enzyme-substrate adaptor activity, enabled by RRAGC [direct assay: PMID 32612235]
   input: MTOR [PMID 32612235]; TFEB [PMID 32612235]
   occurs in: lysosomal membrane [PMID 31601708]
   part of: positive regulation of TORC1 signaling [PMID 32612235]
   directly positively regulates (+) step 8 (MTOR protein serine/threonine kinase activity) [direct assay: PMID 32612235]

8. protein serine/threonine kinase activity, enabled by MTOR [direct assay: PMID 32612235]
   input: TFEB [PMID 32612235]
   occurs in: lysosomal membrane [PMID 30956113]
   part of: negative regulation of protein localization to nucleus (part of TORC1 signaling (part of cellular response to nutrient levels)) [PMID 32612235]
   provides input for step 9 (YWHAZ protein sequestering activity) [direct assay: PMID 32612235]

9. protein sequestering activity, enabled by YWHAZ [direct assay: PMID 35662396]
   input: TFEB [PMID 35662396]
   occurs in: cytosol [PMID 35662396]
   part of: negative regulation of protein localization to nucleus [PMID 35662396]
   directly negatively regulates (-) step 10 (TFEB DNA-binding transcription factor activity) [direct assay: PMID 35662396]

10. DNA-binding transcription factor activity, enabled by TFEB [direct assay: PMID 35662396]
   occurs in: nucleus [PMID 35662396]
   part of: lysosome organization [PMID 35662396]

11. ubiquitin ligase complex scaffold activity, enabled by CUL1 [direct assay: PMID 36608670]
   input: BTRC [PMID 36608670]; RBX1 [PMID 36608670]
   part of: SCF-dependent proteasomal ubiquitin-dependent protein catabolic process [PMID 36608670]
   directly positively regulates (+) step 12 (BTRC ubiquitin-like ligase-substrate adaptor activity) [direct assay: PMID 36608670]

12. ubiquitin-like ligase-substrate adaptor activity, enabled by BTRC [direct assay: PMID 36608670]
   input: TFE3 [PMID 36608670]
   part of: SCF-dependent proteasomal ubiquitin-dependent protein catabolic process [PMID 36608670]
   provides input for step 13 (RBX1 ubiquitin protein ligase activity) [direct assay: PMID 36608670]

13. ubiquitin protein ligase activity, enabled by RBX1 [direct assay: PMID 36608670]
   input: TFE3 [PMID 36608670]
   part of: SCF-dependent proteasomal ubiquitin-dependent protein catabolic process [PMID 36608670]
   directly negatively regulates (-) step 14 (TFE3 DNA-binding transcription factor activity) [direct assay: PMID 36608670]

14. DNA-binding transcription factor activity, enabled by TFE3 [direct assay: PMID 24448649]
   occurs in: nucleus [PMID 24448649]
   part of: lysosome organization [PMID 24448649]

Gene products: BTRC, CUL1, FLCN, GABARAP, MTOR, RBX1, RRAGC, STING1, TFE3, TFEB, YWHAZ

Model: STING1 proton channel activity inhibits the non-canonical mTORC1 signaling leading to TFEB and TFE3 activation (Human)